snRNA-activating protein complex subunit 2
KEGG ortholog K15209
Symbol: SNAPC2

Functional classification
KEGG Orthology (KO) > Brite Hierarchies > Protein families: genetic information processing > Transcription machinery
Transcription machinery > Eukaryotic type > RNA polymerase III system > Other transcription-related factors > snRNA-activating protein complex (SNAPc)

Genes in model organisms
Homo sapiens (human): SNAPC2
Mus musculus (house mouse): Snapc2
Rattus norvegicus (rat): Snapc2
Danio rerio (zebrafish): snapc2

References
Hinkley CS et al. The small nuclear RNA-activating protein 190 Myb DNA binding domain stimulates TATA box-binding protein-TATA box recognition. J Biol Chem 278:18649-57 (2003) doi:10.1074/jbc.M204247200
